# Prl
Organism: Mus musculus
Protein name: Prolactin

Receptors in cell-cell communication lists:
Prlr (Prolactin receptor): listed by Baccin 2020, Cain 2020, CellChatDB v2, CellTalkDB, ConnectomeDB2025, LIANA mouse consensus, NicheNet v1, Yuzwa 2016; PRL signalling; secreted signaling; KEGG: mmu04060; inferred from the human pair; secreted ligand; curators' verdict: not expressed; PMID 23192981, 28245452, 24745142, 19535262, 25472542, 22325776, 2558309, 11356126, 9626554, 10966654, 7984244
Erbb2 (Receptor tyrosine-protein kinase erbB-2): listed by LIANA mouse consensus
Erbb4 (Receptor tyrosine-protein kinase erbB-4): listed by NicheNet v1; predicted
Tram1 (Translocating chain-associated membrane protein 1): listed by NicheNet v1; predicted